Pathway figure: Mechanism by which ginseng functional factors exert anti-tumor activity P
Paper: Ginsenosides Rk3 and Rh4: Efficient transformation, modern pharmacological effects, and applications potential. Meng Sun, et al. J Ginseng Res. 2026 May;50(3). PMC13149901, F4
Automatic matches of the figure's words to Homo sapiens gene names (unchecked): STAT3, JAK2, SMAD2, CCL2

Caption: The mechanism by which ginseng functional factors exert anti-tumor activity P. ginseng functional factors reverse EMT and inhibit cancer cell metastasis by regulating the TGF-β/Smad2/3, Wnt/β-catenin and JAK2/STAT3 signaling pathways
